GABARAPL1 (GABA(A) receptor-associated protein like 1)
Signalling relations curated in SPIKE. Organism: Homo sapiens.

Member of: GABARAPL1-PE (complex); GABARAP family (family)
Upstream: ATG4D activates (+) GABARAPL1 by proteolytic processing [Betin 2009, PMID 19549685]
Upstream: BNIP3L activates (+) GABARAPL1 by physical interaction [Novak 2010, PMID 20010802] [Schwarten 2009, PMID 19363302]
Upstream: ATG4B activates (+) GABARAPL1 by mrna stability [Chakrama 2010, PMID 20404487] [Hemelaar 2003, PMID 14530254]
Interacts with: NEK9 [PMID 20562859]; SQSTM1 (IP) [PMID 16189514, 20562859]; WDR11 [PMID 20562859]; ATG4B [PMID 20562859]; NEDD4 [PMID 20562859]; CLTC [PMID 20562859]; DUSP11 [PMID 20562859]; NIPSNAP2 [PMID 20562859]; ATG3 [PMID 20562859]; ATG7 [PMID 20562859]; GYS1 [PMID 20562859]; HADHB [PMID 20562859]; HADHA [PMID 20562859]; OPRK1 (IP) [PMID 16431922]; KBTBD6 [PMID 20562859]; KBTBD7 [PMID 20562859]; CLINT1 [PMID 20562859]; NSMAF [PMID 20562859]; CALCOCO2 (Y2H) [PMID 16189514, 17145710]; ATG2A [PMID 20562859]; PIK3CG [PMID 20562859]; TBC1D2B [PMID 20562859]; RAB3GAP2 [PMID 20562859]; RAB3GAP1 [PMID 20562859]; DNAAF4 [PMID 20562859]
Interacts with: STBD1 [PMID 20562859]; TMEM160 [PMID 20562859]; HACD3 [PMID 20562859]; WDR62 [PMID 20562859]; PRKC [PMID 20562859]; PRKAR1A [PMID 20562859]; NBR1 [PMID 19250911, 20562859]; LLGL1 [PMID 20562859]; RABGAP1 [PMID 20562859]; RCN2 [PMID 20562859]; KEAP1 [PMID 20562859]; NIPSNAP1 [PMID 20562859]; CUL3 [PMID 20562859]; IPO5 [PMID 20562859]; NCOA7 [PMID 20562859]